SCAMP2: pathway-derived functional interactions
Reactome functional interaction network. Organism: Homo sapiens.

SCAMP2 acts on [activation] PLD1, PLD2.
SCAMP2 is functionally linked, without direction, to [same reaction] ARF6.